EC 3.5.4.7: ADP deaminase (BRENDA)
Reaction: ADP + H2O = IDP + NH3
Class: Hydrolases > Acting on carbon-nitrogen bonds, other than peptide bonds > In cyclic amidines
Synonyms: acid-type ADP-deaminating enzyme, adenosine diphosphate deaminase, adenosinepyrophosphate deaminase, ADP-deaminating enzyme, non-specific acid ADP-deaminating enzyme
BRENDA pathways: purine metabolism
KEGG pathways: Biosynthesis of secondary metabolites; Purine metabolism
MetaCyc pathways: adenosine nucleotides degradation I

Deutsch, A.; Nilsson, R. On the dephosphorylation and deamination of adenosine triphosphate by actomyosin gel (1954), Acta Chem. Scand., 8, 1989-1906.
Organisms: Oryctolagus cuniculus
Protein: rabbit
Natural substrates and products: adenosine diphosphate + H2O -> inosine diphosphate + NH3
Substrates and products: adenosine 5'-diphosphate + H2O -> inosine 5'-diphosphate + NH3
Source tissue: muscle

Chung, S.T.; Aida, K.; Uemura, T. Studies on ATP deaminase. IV. Distribution of ATP deaminase, and the purification and properties of acid-type ADP-deaminating enzyme (1967), J. Gen. Appl. Microbiol., 13, 335-347.
Organisms: Aspergillus candidus, Aspergillus citrisporus, Aspergillus flavus, Aspergillus melleus, Aspergillus ochraceus, Aspergillus oryzae, Aspergillus sojae, no activity in Mucor javanicus, no activity in Mucor racemosus, no activity in Mucor rouxianus, no activity in Penicillium citrinum, no activity in Penicillium notatum, no activity in Rhizopus japonicus, no activity in Rhizopus nigricans, no activity in Rhizopus oryzae, no activity in Streptomyces aureofaciens, no activity in Streptomyces griseus, no activity in Streptomyces venezuelae
Natural substrates and products: adenosine diphosphate + H2O -> inosine diphosphate + NH3 [Aspergillus flavus, Aspergillus oryzae, Aspergillus candidus, Aspergillus sojae, Aspergillus melleus, Aspergillus ochraceus, Aspergillus citrisporus]
Substrates and products: 3',5'-adenosine monophosphate + H2O -> 3',5'-inosine monophosphate + NH3 [Aspergillus flavus, Aspergillus oryzae, Aspergillus candidus, Aspergillus sojae, Aspergillus melleus, Aspergillus ochraceus, Aspergillus citrisporus]; 6-chloropurine riboside + H2O -> inosine + Cl- [Aspergillus flavus, Aspergillus oryzae, Aspergillus candidus, Aspergillus sojae, Aspergillus melleus, Aspergillus ochraceus, Aspergillus citrisporus]; 6-chloropurine riboside monophosphate + H2O -> inosine monophosphate + Cl- [Aspergillus flavus, Aspergillus oryzae, Aspergillus candidus, Aspergillus sojae, Aspergillus melleus, Aspergillus ochraceus, Aspergillus citrisporus]; adenosine + H2O -> inosine + NH3 [Aspergillus flavus, Aspergillus oryzae, Aspergillus candidus, Aspergillus sojae, Aspergillus melleus, Aspergillus ochraceus, Aspergillus citrisporus]; adenosine 3'-monophosphate + H2O -> inosine 3'-monophosphate + NH3 [Aspergillus flavus, Aspergillus oryzae, Aspergillus candidus, Aspergillus sojae, Aspergillus melleus, Aspergillus ochraceus, Aspergillus citrisporus]; adenosine 5'-diphosphate + H2O -> inosine 5'-diphosphate + NH3 [Aspergillus flavus, Aspergillus oryzae, Aspergillus candidus, Aspergillus sojae, Aspergillus melleus, Aspergillus ochraceus, Aspergillus citrisporus]; adenosine 5'-monophosphate + H2O -> inosine 5'-phosphate + NH3 [Aspergillus flavus, Aspergillus oryzae, Aspergillus candidus, Aspergillus sojae, Aspergillus melleus, Aspergillus ochraceus, Aspergillus citrisporus]; adenosine 5'-monosulfate + H2O -> inosine 5'-monosulfate + NH3 [Aspergillus flavus, Aspergillus oryzae, Aspergillus candidus, Aspergillus sojae, Aspergillus melleus, Aspergillus ochraceus, Aspergillus citrisporus]; adenosine 5'-tetraphosphate + H2O -> inosine 5'-monophosphate + NH3 [Aspergillus flavus, Aspergillus oryzae, Aspergillus candidus, Aspergillus sojae, Aspergillus melleus, Aspergillus ochraceus, Aspergillus citrisporus]; adenosine 5'-triphosphate + H2O -> inosine 5'-triphosphate + NH3 [Aspergillus flavus, Aspergillus oryzae, Aspergillus candidus, Aspergillus sojae, Aspergillus melleus, Aspergillus ochraceus, Aspergillus citrisporus]; adenosine sulfate + H2O -> inosine sulfate + NH3 [Aspergillus flavus, Aspergillus oryzae, Aspergillus candidus, Aspergillus sojae, Aspergillus melleus, Aspergillus ochraceus, Aspergillus citrisporus]; adenosine tetraphosphate + H2O -> inosine 5'-tetraphosphate + NH3 [Aspergillus flavus, Aspergillus oryzae, Aspergillus candidus, Aspergillus sojae, Aspergillus melleus, Aspergillus ochraceus, Aspergillus citrisporus]; adenosine triphosphate + H2O -> inosine triphosphate + NH3 [Aspergillus flavus, Aspergillus oryzae, Aspergillus candidus, Aspergillus sojae, Aspergillus melleus, Aspergillus ochraceus, Aspergillus citrisporus]; deoxyadenosine monophosphate + H2O -> deoxyinosine monophosphate + NH3 [Aspergillus flavus, Aspergillus oryzae, Aspergillus candidus, Aspergillus sojae, Aspergillus melleus, Aspergillus ochraceus, Aspergillus citrisporus]; 2'-AMP is no substrate [Aspergillus flavus, Aspergillus oryzae, Aspergillus candidus, Aspergillus sojae, Aspergillus melleus, Aspergillus ochraceus, Aspergillus citrisporus]
Inhibitors (-): Ag+ (1 mM, inhibition 55%) [Aspergillus melleus]; Ca2+ (20 mM, inhibition 31%) [Aspergillus melleus]; Fe3+ (0.05 mM, inhibition 44%) [Aspergillus melleus]; Hg2+ (10 mM, inhibition 39%) [Aspergillus melleus]; Mg2+ (10 mM, inhibition 34%) [Aspergillus melleus]; PCMB (0.1 mM, inhibition 49%) [Aspergillus melleus]; Zn2+ (20 mM, inhibition 36%) [Aspergillus melleus]
KM: 0.032 mM for adenosine 5'-triphosphate [Aspergillus ochraceus]; 0.04 mM for Adenosine diphosphate [Aspergillus ochraceus]; 0.066 mM for Adenosine diphosphate [Aspergillus melleus]; 0.066 mM for adenosine 5'-diphosphate [Aspergillus melleus]; 0.072 mM for adenosine 5'-monophosphate [Aspergillus melleus]; 0.125 mM for adenosine [Aspergillus melleus]
Specific activity: 2.5 µmol/min/mg [Aspergillus ochraceus]; 6 µmol/min/mg [Aspergillus melleus]
pH optimum: 3.4 (in acetate buffer) [Aspergillus ochraceus]
pH stability: 5-7 (stable in this range, unstable at its optimum pH) [Aspergillus ochraceus]

Chung, S.T.; Ito, S.; Aida, K.; Uemura, T. Studies on ATP deaminase. V. A relationship between deamination and dechlorination activities of ATP deaminase, ADP-deaminating enzyme and AMP deaminase (1968), J. Gen. Appl. Microbiol., 14, 111-119.
Organisms: Aspergillus melleus, Aspergillus ochraceus
Natural substrates and products: adenosine diphosphate + H2O -> inosine diphosphate + NH3 [Aspergillus melleus, Aspergillus ochraceus]
Substrates and products: 6-chloropurine riboside + H2O -> inosine + Cl- [Aspergillus melleus, Aspergillus ochraceus]; 6-chloropurine riboside monophosphate + H2O -> inosine monophosphate + Cl- [Aspergillus melleus, Aspergillus ochraceus]; adenosine + H2O -> inosine + NH3 [Aspergillus ochraceus]; adenosine 5'-diphosphate + H2O -> inosine 5'-diphosphate + NH3 [Aspergillus melleus, Aspergillus ochraceus]; adenosine 5'-monophosphate + H2O -> inosine 5'-phosphate + NH3 [Aspergillus melleus, Aspergillus ochraceus]; adenosine triphosphate + H2O -> inosine triphosphate + NH3 [Aspergillus melleus, Aspergillus ochraceus]
Inhibitors (-): 6-Chloropurine ribotide (competitive inhibition) [Aspergillus ochraceus]; diphosphate [Aspergillus ochraceus]
KM: 0.04 mM for Adenosine diphosphate [Aspergillus ochraceus]; 0.072 mM for adenosine 5'-monophosphate [Aspergillus melleus]; 0.13 mM for adenosine [Aspergillus ochraceus]; 0.48 mM for 6-Chloropurine riboside [Aspergillus ochraceus]; 1.1 mM for 6-Chloropurine riboside [Aspergillus ochraceus]
pH optimum: 3.4 [Aspergillus ochraceus]